Amino Acids (Valine) in Methanothermobacter marburgensis str. Marburg
Subsystem of Casini2022 - Methanothermobacter marburgensis Marburg (BioModels MODEL2211290003), a genome-scale metabolic model of Methanothermobacter marburgensis str. Marburg. It holds 6 reactions and 8 genes.

1. ilvH: acetolactate synthase (ACLS), EC 2.2.1.6
   2 Pyruvate + Intracellular proton, H+_c ⇌ (S)-2-Acetolactate + CO2  (cytosol)
   Genes: ISG34_00150 and ISG34_00155

2. ilvC: Ketol-acid reductoisomerase (KARA1_2), EC 1.1.1.86
   (S)-2-Acetolactate ⇌ 3-Hydroxy-3-methyl-2-oxobutanoic acid, 2-Oxo-3-hydroxyisovalerate  (cytosol)
   Genes: ISG34_00145

3. ilvC: Ketol-acid reductoisomerase (KARA2_2), EC 1.1.1.86
   3-Hydroxy-3-methyl-2-oxobutanoic acid, 2-Oxo-3-hydroxyisovalerate + NADPH + Intracellular proton, H+_c ⇌ NADP+, coenzyme II + (R)-2,3-Dihydroxy-3-methylbutanoate  (cytosol)
   Genes: ISG34_00145

4. ilvD: Dihydroxy-acid dehydratase (DHAD1), EC 4.2.1.9
   (R)-2,3-Dihydroxy-3-methylbutanoate → 3-Methyl-2-oxobutanoic acid, 3-methyl-2-oxobutanoate + H2O  (cytosol)
   Genes: ISG34_00180

5. ilvE: branched-chain-amino-acid aminotransferase,  Valine transaminase (VALTA), EC 2.6.1.42
   3-Methyl-2-oxobutanoic acid, 3-methyl-2-oxobutanoate + L-Glutamate ⇌ 2-Oxoglutarate + L-Valine  (cytosol)
   Genes: ISG34_00085

6. VorCBA: Ketoisovalerate oxidoreductase (VOR), EC 1.2.7.7
   3-Methyl-2-oxobutanoic acid, 3-methyl-2-oxobutanoate + Coenzyme A, CoA-SH + oxidized ferredoxin ⇌ CO2 + Intracellular proton, H+_c + Isobutyryl-CoA, 2-methylpropanoyl-CoA + reduced ferredoxin  (cytosol)
   Genes: ISG34_05375 and ISG34_05380 and ISG34_05385